MNXR186707: reaction in the MetaNetX namespace

Reaction: a [glycerolipid]-lesquerolate (MNXM147407) + CoA (MNXM727276) = lesqueroloyl-CoA (MNXM148324) + RH (MNXM730255)
Not balanced or not checked.

The same reaction in each source database:
- ModelSEED rxn46138: RH + lesqueroloyl-CoA = CoA + CPD-17400
